A, hypothetical model of d-glucose-dependent NO-mediated iron mobilization from cells
Nitrogen Monoxide (NO) Storage and Transport by Dinitrosyl-Dithiol-Iron Complexes: Long-lived NO That Is Trafficked by Interacting Proteins. Yohan Suryo Rahmanto, et al. J Biol Chem. 2012 Mar 2;287(10):6960-6968. PMC3293582, FIGURE 2

A, hypothetical model of d-glucose-dependent NO-mediated iron mobilization from cells. Studies using a variety of metabolizable and non-metabolizable sugars demonstrated that NO-mediated iron mobilization from cells is dependent on the transport of d-glucose into cells and its metabolism (). Glucose is used by the tricarboxylic acid cycle for the production of ATP and by the pentose phosphate pathway (PPP) for the generation of NADPH, which is involved in the synthesis of GSH (). NO either diffuses or is transported into cells by protein-disulfide isomerase (PDI) (). Once within cells, NO intercepts and binds iron bound to proteins or iron that is en route to ferritin. The high affinity of NO for iron results in the formation of DNICs (represented here as GS-Fe-NO). GSH may either be involved as a reductant to remove iron from endogenous ligands and/or complete the iron coordination shell along with NO in the DNIC. This complex as an intact entity or its separate components can be released from the cell by an active process requiring MRP1. This model has been modified from Ref. . G-6-P, glucose 6-phosphate. B, schematic illustrating the respective roles of GST P1-1 and MRP1 in NO storage and transport. NO can diffuse through the membrane or may be actively transported into cells by protein-disulfide isomerase (). Because of the ability of NO to act as a ligand, it can bind iron transported into cells and released from Tf. GSH completes the coordination sphere of the NO-iron complex to form a DNIC. DNICs can be bound by GST P1-1 or effluxed out of cells via MRP1 (, ).
